ABI1: pathway-derived functional interactions
Reactome functional interaction network. Organism: Homo sapiens.

- ABI1 acts on [activation, same complex, shared input] ACTR2, ACTR3, ARPC1B, ARPC2, ARPC3, ARPC4, ARPC5.
- ABI1 acts on [activation, same complex] WASF2.
- ABI1 acts on [activation] DIAPH1.
- ABI1 acts on and is acted on by [activation, same complex, shared input] RAC1.
- ABI1 inhibits (-) [inhibition] DIAPH3.
- ABI1 is acted on by [activation, catalysis] ABL1.
- ABI1 is acted on by [activation, same complex, shared input] BAIAP2.
- ABI1 is acted on by [activation] EGF, EGFR.
- ABI1 is acted on by [catalysis] MAPK1, MAPK3.
- ABI1 is functionally linked, without direction, to [same complex, shared input] ACTB, ACTG1, ARPC1A, CYFIP2, EPS8, ITGA4, ITGB1, NCKAP1, RAC3, SOS1, VCAM1, WASL.
- ABI1 is functionally linked, without direction, to [same complex] BRK1, CYFIP1, NCKAP1L, WASF1.
- ABI1 is functionally linked, without direction, to [shared input] USP6NL.